OR6N2 (olfactory receptor, family 6, subfamily N, member 2)
Signalling relations curated in SPIKE. Organism: Homo sapiens.

Member of: Olfactory receptors-F6 (family)